2-dehydropantoate aldolase
EC 4.1.2.12
Class: Lyases > Carbon-carbon lyases > Aldehyde-lyases
Systematic name: 2-dehydropantoate formaldehyde-lyase (3-methyl-2-oxobutanoate-forming)
Also called: ketopantoaldolase; 2-dehydropantoate formaldehyde-lyase

Reaction:
- 2-dehydropantoate = 3-methyl-2-oxobutanoate + formaldehyde

Reactions in KEGG:
- 2-Dehydropantoate <=> 3-Methyl-2-oxobutanoic acid + Formaldehyde (R01216)

Substrates:
- 2-dehydropantoate

Products:
- 3-methyl-2-oxobutanoate; formaldehyde

History:
- EC 4.1.2.12 created 1965, modified 2002

References:
- McINTOSH EN et al. Ketopantoate formation by a hydroxy-methylation enzyme from Escherichia coli. J Biol Chem 228:499-510 (1957) PMID:13475336
